MNXR181399: alcohol dehydrogenase [NAD(P)+]

Reaction: (2E)-geranial (MNXM1368412) + NADPH (MNXM738702) = NADP(+) (MNXM5) + (+)-isomenthol (MNXM9354)
Not balanced or not checked.
EC numbers: 1.1.1.71 (alcohol dehydrogenase [NAD(P)(+)])

The same reaction in each source database:
- ModelSEED rxn36065 (alcohol dehydrogenase [NAD(P)+]; ALCOHOL-DEHYDROGENASE-NADP+-RXN.c.metaexp.CPD-4944_GERANIAL_NADP_NADPH; alcohol dehydrogenase [NAD(P)]; alcohol:NAD(P)+ oxidoreductase; aldehyde reductase (NADPH/NADH); retinal reductase): NADP + (+)-isomenthol = NADPH + 3 H+ + Geranial
